Relations of Homo sapiens SLC5A11 in HumanCyc, through Pathway Commons
Pathway Commons derived these pairs by rule from the database's reactions. Any PMIDs belong to those reactions, and may not test the pair.

SLC5A11 catalyses a step that follows the step catalysed by ATP1A1 [PMID 1372904, 2430951, 2477373, 2559024, 2838329, 7537337 and 19 more]; ATP1A2 [PMID 1372904, 2430951, 2477373, 2559024, 2838329, 7537337 and 19 more]; ATP1A3 [PMID 1372904, 2430951, 2477373, 2559024, 2838329, 7537337 and 19 more]; ATP1A4 [PMID 1372904, 2430951, 2477373, 2559024, 2838329, 7537337 and 19 more]; ATP1B1 [PMID 1372904, 2430951, 2477373, 2559024, 2838329, 7537337 and 19 more]; ATP1B2 [PMID 1372904, 2430951, 2477373, 2559024, 2838329, 7537337 and 19 more]; ATP1B3 [PMID 1372904, 2430951, 2477373, 2559024, 2838329, 7537337 and 19 more]; FXYD2 [PMID 2430951, 2477373, 2559024, 2838329, 8626564, 8798450 and 10 more]; NKAIN1; NKAIN2; NKAIN3; NKAIN4; SLC24A2 [PMID 1372904, 7537337, 7789985, 9478004, 10484410, 10662833 and 7 more]; SLC24A3 [PMID 1372904, 7537337, 7789985, 9478004, 10484410, 10662833 and 7 more]; SLC24A4; SLC24A5; SLC8A1; SLC8A2 [PMID 1372904, 2484986, 7537337, 7789985, 12039040, 12133831 and 3 more].
SLC5A11 catalyses a step that precedes the step catalysed by ATP1A1 [PMID 1372904, 2430951, 2477373, 2559024, 2838329, 7537337 and 19 more]; ATP1A2 [PMID 1372904, 2430951, 2477373, 2559024, 2838329, 7537337 and 19 more]; ATP1A3 [PMID 1372904, 2430951, 2477373, 2559024, 2838329, 7537337 and 19 more]; ATP1A4 [PMID 1372904, 2430951, 2477373, 2559024, 2838329, 7537337 and 19 more]; ATP1B1 [PMID 1372904, 2430951, 2477373, 2559024, 2838329, 7537337 and 19 more]; ATP1B2 [PMID 1372904, 2430951, 2477373, 2559024, 2838329, 7537337 and 19 more]; ATP1B3 [PMID 1372904, 2430951, 2477373, 2559024, 2838329, 7537337 and 19 more]; CDIPT [PMID 1372904, 2425833, 7537337, 7789985, 8110188, 9407135 and 4 more]; FXYD2 [PMID 2430951, 2477373, 2559024, 2838329, 8626564, 8798450 and 10 more]; MIOX [PMID 1372904, 7537337, 7789985, 12039040, 12133831, 12748858 and 2 more]; NKAIN1; NKAIN2; NKAIN3; NKAIN4; SLC24A2 [PMID 1372904, 7537337, 7789985, 9478004, 10484410, 10662833 and 7 more]; SLC24A3 [PMID 1372904, 7537337, 7789985, 9478004, 10484410, 10662833 and 7 more]; SLC24A4; SLC24A5 [PMID 8626564, 12039040, 18166528, 19032932, 23010199, 23364476]; SLC8A1; SLC8A2 [PMID 1372904, 2484986, 7537337, 7789985, 12039040, 12133831 and 3 more].
SLC5A11 controls transport of the chemical myo-inositol [PMID 1372904, 7537337, 7789985, 8626564, 12039040, 12133831 and 3 more]; sodium(1+) [PMID 8626564, 12039040, 19032932].